Reaction: H2O + GroEL2 <-> GroEL2 cleaved (SABIO-RK)

Mycobacterium tuberculosis: Serine endopeptidases (EC 3.4.21), groEL2 (P9WPE7), hip1 (P9WHR3). Source: Structure Determination of Mycobacterium tuberculosis Serine Protease Hip1 (Rv2224c) (PMID 28346784).
  GroEL2 + H2O => GroEL2 cleaved; rate law Michaelis-Menten; recombinant; 37 °C; kcat 0.0075 ± 0.0045 s^-1, Km(GroEL2) 0.00019 ± 0.00016 M, kcat/Km(GroEL2) 40 M^-1 s^-1, concentration(GroEL2) 1e-05 to 0.0002 M, concentration(unknown compound) 4e-06 M